RHEA:73003: anthranilate + L-tryptophan + 2 ATP = (R)-benzodiazepinedione + 2 AMP + 2 diphosphate + H(+)

Participants:
- anthranilate: CHEBI:16567; formula C7H6NO2, charge -1; SMILES Nc1ccccc1C(=O)[O-]
- L-tryptophan [L-tryptophan zwitterion]: CHEBI:57912; formula C11H12N2O2, charge 0; SMILES [NH3+][C@@H](Cc1c[nH]c2ccccc12)C(=O)[O-]
- 2 x ATP [ATP(4−)]: CHEBI:30616; formula C10H12N5O13P3, charge -4; SMILES Nc1ncnc2c1ncn2[C@@H]1O[C@H](COP(=O)([O-])OP(=O)([O-])OP(=O)([O-])[O-])[C@@H](O)[C@H]1O
- (R)-benzodiazepinedione [(3R)-3-(1H-Indol-3-ylmethyl)-3H-1,4-benzodiazepine-2,5-diol]: CHEBI:188914; formula C18H15N3O2, charge 0; SMILES O=C1N[C@H](Cc2c[nH]c3ccccc23)C(=O)Nc2ccccc21
- H(+) [hydron]: CHEBI:15378; formula H, charge 1; SMILES [H+]
- 2 x AMP [adenosine 5'-monophosphate(2−)]: CHEBI:456215; formula C10H12N5O7P, charge -2; SMILES Nc1ncnc2c1ncn2[C@@H]1O[C@H](COP(=O)([O-])[O-])[C@@H](O)[C@H]1O
- 2 x diphosphate [diphosphate(3−)]: CHEBI:33019; formula HO7P2, charge -3; SMILES O=P([O-])([O-])OP(=O)([O-])O
Reaction SMILES (left to right): NC1=C(C(=O)[O-])C=CC=C1.[NH3+][C@@H](CC1=CNC2=C1C=CC=C2)C(=O)[O-].NC1=NC=NC2=C1N=CN2[C@@H]1O[C@H](COP(=O)([O-])OP(=O)([O-])OP(=O)([O-])[O-])[C@@H](O)[C@H]1O.NC1=NC=NC2=C1N=CN2[C@@H]1O[C@H](COP(=O)([O-])OP(=O)([O-])OP(=O)([O-])[O-])[C@@H](O)[C@H]1O>>O=C1N[C@H](CC2=CNC3=CC=CC=C23)C(=O)NC2=CC=CC=C12.NC1=NC=NC2=C1N=CN2[C@@H]1O[C@H](COP(=O)([O-])[O-])[C@@H](O)[C@H]1O.NC1=NC=NC2=C1N=CN2[C@@H]1O[C@H](COP(=O)([O-])[O-])[C@@H](O)[C@H]1O.O=P([O-])([O-])OP(=O)([O-])O.O=P([O-])([O-])OP(=O)([O-])O.[H+]
Status: approved, chemically balanced.
Cross-references: MetaCyc RXN-15667

Enzymes curated in Swiss-Prot (1 proteins, 1 organisms):
- Aspergillus fischeri (strain ATCC 1020 / DSM 3700 / CBS 544.65 / FGSC A1164 / JCM 1740 / NRRL 181 / WB 181) (Neosartorya fischeri): anaPS, Nonribosomal peptide synthetase anaPS (A1DN09; physiological direction left-to-right; experimental; PMID:20225828)

Literature: PMID:20024094, PMID:20225828, PMID:19001367, PMID:22902615
